Enzyme: UDP-N-acetylmuramoylpentapeptide-lysine N6-alanyltransferase
EC 2.3.2.10
Class: Transferases > Acyltransferases > Aminoacyltransferases
Systematic name: L-alanyl-tRNAAla:UDP-N-acetyl-alpha-D-muramoyl-L-alanyl-D-glutamyl-L-lysyl-D-alanyl-D-alanine N6-alanyltransferase
Also called: alanyl-transfer ribonucleate-uridine diphosphoacetylmuramoylpentapeptide transferase; UDP-N-acetylmuramoylpentapeptide lysine N6-alanyltransferase; uridine diphosphoacetylmuramoylpentapeptide lysine N6-alanyltransferase; L-alanyl-tRNA:UDP-N-acetylmuramoyl-L-alanyl-D-glutamyl-L-lysyl-D-alanyl-D-alanine 6-N-alanyltransferase; L-alanyl-tRNA:UDP-N-acetylmuramoyl-L-alanyl-D-glutamyl-L-lysyl-D-alanyl-D-alanine N6-alanyltransferase

[Reaction]
  L-alanyl-tRNAAla + UDP-N-acetyl-alpha-D-muramoyl-L-alanyl-D-glutamyl-L-lysyl-D-alanyl-D-alanine = tRNAAla + UDP-N-acetyl-alpha-D-muramoyl-L-alanyl-D-glutamyl-N6-(L-alanyl)-L-lysyl-D-alanyl-D-alanine

[Reactions in KEGG]
  L-Alanyl-tRNA + Undecaprenyl-diphospho-N-acetylmuramoyl-(N-acetylglucosamine)-L-alanyl-gamma-D-glutamyl-L-lysyl-D-alanyl-D-alanine <=> tRNA(Ala) + Undecaprenyl-diphospho-N-acetylmuramoyl-(N-acetylglucosamine)-L-alanyl-gamma-D-glutamyl-L-lysyl-(L-alanyl)-D-alanyl-D-alanine (R08779)
  UDPMurNAc(oyl-L-Ala-D-gamma-Glu-L-Lys-D-Ala-D-Ala) + L-Alanyl-tRNA <=> UDP-N-acetylmuramoyl-L-alanyl-gamma-D-glutamyl-N6-(L-alanyl)-L-lysyl-D-alanyl-D-alanine + tRNA(Ala) (R04613)

[Substrates]
  L-alanyl-tRNA(Ala); UDP-N-acetyl-alpha-D-muramoyl-L-alanyl-D-glutamyl-L-lysyl-D-alanyl-D-alanine

[Products]
  tRNA(Ala); UDP-N-acetyl-alpha-D-muramoyl-L-alanyl-D-glutamyl-N6-(L-alanyl)-L-lysyl-D-alanyl-D-alanine

[Pathways]
  Peptidoglycan biosynthesis (map00550)

[Comment]
  Also acts on L-seryl-tRNASer.

[Orthologs]
  serine/alanine adding enzyme (murM, K05363)

[History]
  EC 2.3.2.10 created 1972, modified 2013

[References]
  Plapp R and Strominger JL. Biosynthesis of the peptidoglycan of bacterial cell walls. 18. Purification and properties of L-alanyl transfer ribonucleic acid-uridine diphosphate-N-acetylmuramyl-pentapeptide transferase from Lactobacillus viridescens. J Biol Chem 245:3675-82 (1970) PMID:4248527
